MNXR130975: 3(or 17)beta-hydroxysteroid dehydrogenase

Reaction: NADH (MNXM10) + 16-Ketoestrone (MNXM1108129) + H(+) (MNXM1) = 16beta-hydroxyestrone (MNXM164064) + NAD(+) (MNXM8)
Mass and charge balanced.
Compounds:
- NADH (MNXM10; chebi:57945), C21H27N7O14P2, charge -2, SMILES NC(=O)C1=CN([C@@H]2O[C@H](COP(=O)([O-])OP(=O)([O-])OC[C@H]3O[C@@H](N4C=NC5=C4N=CN=C5N)[C@H](O)[C@@H]3O)[C@@H](O)[C@H]2O)C=CC1
- 16-Ketoestrone (MNXM1108129; chebi:34166), C18H20O3, charge 0, SMILES C[C@]12CC[C@@H]3C4=CC=C(O)C=C4CC[C@H]3[C@@H]1CC(=O)C2=O
- H(+) (MNXM1; mnx:PROTON), H, charge 1, SMILES [H+]
- 16beta-hydroxyestrone (MNXM164064; chebi:87628), C18H22O3, charge 0, SMILES C[C@]12CC[C@@H]3C4=C(C=C(O)C=C4)CC[C@H]3[C@@H]1C[C@H](O)C2=O
- NAD(+) (MNXM8; chebi:57540), C21H26N7O14P2, charge -1, SMILES NC(=O)C1=CC=C[N+]([C@@H]2O[C@H](COP(=O)([O-])OP(=O)([O-])OC[C@H]3O[C@@H](N4C=NC5=C4N=CN=C5N)[C@H](O)[C@@H]3O)[C@@H](O)[C@H]2O)=C1
EC numbers: 1.1.1.51 (3(or 17)beta-hydroxysteroid dehydrogenase)

The same reaction in each source database:
- SABIO-RK 11982: NADH + H+ + 16-Ketoestrone = NAD+ + 16-Hydroxyestrone
